Reaction: L-methionine:oxygen oxidoreductase (deaminating)
KEGG reaction R00648

Equation
L-Methionine + H2O + Oxygen <=> 4-Methylthio-2-oxobutanoic acid + Ammonia + Hydrogen peroxide

Compounds
  H2O (C00001, H2O)
  Oxygen (C00007, O2)
  Ammonia (C00014, NH3)
  Hydrogen peroxide (C00027, H2O2)
  L-Methionine (C00073, C5H11NO2S)
  4-Methylthio-2-oxobutanoic acid (C01180, C5H8O3S)

Substrate-product pairs
  L-Methionine / 4-Methylthio-2-oxobutanoic acid (RC00006)
  Oxygen / Hydrogen peroxide (RC02755)

Pathways
  Cysteine and methionine metabolism (map00270)
  Metabolic pathways (map01100)

Enzymes
  L-amino-acid oxidase (EC 1.4.3.2)

Orthologs
  L-amino-acid oxidase (IL4I1, K03334): human IL4I1

Cross-references
  RHEA: 61239
